MNXR160469: PDBL 3

Reaction: D-ribulose 5-phosphate (MNXM145) + L-glutamine (MNXM37) + dihydroxyacetone phosphate (MNXM77) = pyridoxal 5'-phosphate (MNXM161) + H(+) (MNXM1) + L-glutamate (MNXM741173) + phosphate (MNXM9) + 3 H2O (WATER)
Mass and charge balanced.

The same reaction in each source database:
- BiGG PDBL_3 (PDBL 3): L-Glutamate + H+ + 3 H2O H2O + Phosphate + Pyridoxal 5'-phosphate = Dihydroxyacetone phosphate + L-Glutamine + D-Ribulose 5-phosphate
